DTTP biosynthesis in Cowpox virus (strain GRI-90 / Grishak) (CPV)

Class: Pyrimidine metabolism

Member: Thymidylate kinase, gene TMK, UniProt Q80DS7, EC 2.7.4.9
  dTMP + ATP = dTDP + ADP [RHEA:13517]
